NKX2-1 (NK2 homeobox 1)
Homo sapiens, PhosphoSitePlus regulatory sites

Protein type: Cell development/differentiation; DNA-binding; Transcription factor
UniProt: P43699

Modified sites with a known effect (1):
- K151 ubiquitylation: GSLGDVSkNMAPLPS | function: protein degradation; ubiquitination | process: cell growth, inhibited; cell motility, inhibited | PMID 30849519
